An enzyme class
Reactions measured:
- NADP+ + 5,6,7,8-Tetrahydrofolate <-> H+ + NADPH + Dihydrofolate
- NAD+ + 5,6,7,8-Tetrahydrofolate <-> NADH + H+ + Dihydrofolate
- NAD+ + 5,6,7,8-Tetrahydrofolate <-> NADH + H+ + Folate
- 2 NADP+ + 5,6,7,8-Tetrahydrofolate <-> 2 H+ + 2 NADPH + Folate
- NAD+ + Dihydrofolate <-> NADH + H+ + Folate
- NADP+ + Dihydrofolate <-> H+ + NADPH + Folate
- H+ + NADPH + 7,8-Dihydropteroylpentaglutamate <-> NADP+ + 5,6,7,8-Tetrahydropteroylpentaglutamate
- H+ + NADPH + 7,8-Dihydrobiopterin <-> NADP+ + Tetrahydrobiopterin
- H+ + NADPH + Dihydropteroyltriglutamate <-> NADP+ + 5,6,7,8-Tetrahydropteroyltriglutamate

EC 1.5.1.3, dihydrofolate reductase (SABIO-RK enzyme)
Other names: 5,6,7,8-tetrahydrofolate:NADP+ oxidoreductase; tetrahydrofolate dehydrogenase; DHFR; pteridine reductase:dihydrofolate reductase; dihydrofolate reductase:thymidylate synthase; thymidylate synthetase-dihydrofolate reductase; folic acid reductase; folic reductase; dihydrofolic acid reductase; dihydrofolic reductase; 7,8-dihydrofolate reductase; NADPH-dihydrofolate reductase
Class: Oxidoreductases > Acting on the CH-NH group of donors > With NAD(+) or NADP(+) as acceptor